INHBE
Organism: Homo sapiens
Identifier: P58166
Protein name: Inhibin beta E chain

Regulation collected from pathway and interaction resources:
FST (Follistatin) inhibits INHBE [CellChatDB-cofactors, HPRD, Wang; PMID 12242034]
Signalling regulators without a cited paper, each inhibits INHBE: SMAD2 [Wang]
ATF4 (Cyclic AMP-dependent transcription factor ATF-4) induces transcription of INHBE [ExTRI, HOCOMOCO, JASPAR, NTNU.Curated, ReMap, DoRothEA confidence C; PMID 22935518]
STAT6 (Signal transducer and activator of transcription 6) regulates transcription of INHBE [PAZAR; PMID 21828071]
ZNF804A (Zinc finger protein 804A) induces transcription of INHBE [SIGNOR; PMID 23434502]

Intercellular roles and location: extracellular, intracellular, ligand, ligand regulator, secreted